Glycogen biosynthesis in Lactobacillus acidophilus (strain ATCC 700396 / NCK56 / N2 / NCFM)

Class: Glycan biosynthesis

Member: Glycogen synthase, gene glgA (LBA0683), UniProt Q5FL65, EC 2.4.1.21
  [(1->4)-alpha-D-glucosyl](n) + ADP-alpha-D-glucose = [(1->4)-alpha-D-glucosyl](n+1) + ADP + H(+) [RHEA:18189]
  Evidence for the pathway: by sequence model
Member: 1,4-alpha-glucan branching enzyme GlgB, gene glgB (LBA0680), UniProt Q5FL68, EC 2.4.1.18
  Transfers a segment of a (1->4)-alpha-D-glucan chain to a primary hydroxy group in a similar glucan chain.
  Function: Catalyzes the formation of the alpha-1,6-glucosidic linkages in glycogen by scission of a 1,4-alpha-linked oligosaccharide from growing alpha-1,4-glucan chains and the subsequent attachment of the oligosaccharide to the alpha-1,6 position.
  Evidence for the pathway: by sequence model
Member: Glucose-1-phosphate adenylyltransferase, gene glgC (LBA0681), UniProt Q5FL67, EC 2.7.7.27
  alpha-D-glucose 1-phosphate + ATP + H(+) = ADP-alpha-D-glucose + diphosphate [RHEA:12120]
  Function: Involved in the biosynthesis of ADP-glucose, a building block required for the elongation reactions to produce glycogen. Catalyzes the reaction between ATP and alpha-D-glucose 1-phosphate (G1P) to produce pyrophosphate and ADP-Glc.
  Evidence for the pathway: by sequence model
